Organism: Cricetulus griseus
Source: CORUM 5.0

Subunits:
- SCAP
- SREBF1

Complex: SCAP-SREBF1 complex